Curated chemical-gene interactions, Comparative Toxicogenomics Database
Organism: Rattus norvegicus

The compound results in decreased expression of mRNA:
- Ddit3, Fth1, Hdac1, Hmgcs1, Mapk3, Rplp0 (PMID 12883083)
- Alox5, Mmp9 (PMID 19309543)

The compound results in decreased activity of protein:
- Alox5 (PMID 10694244)
- Mgst1 (PMID 9890956)
- Mmp9 (PMID 19309543)
- Mpo (PMID 15339030)

The compound results in increased activity of protein:
- Cyp1a1 (PMID 11509739)

The compound results in increased expression of mRNA:
- Cyp2b2 (PMID 12883083)

Interactions in context:
- the compound binds to and results in decreased activity of ALOX5 protein (PMID 12649539)
- [[the compound co-treated with Calcimycin] results in decreased activity of ALOX5 protein] which results in decreased abundance of Leukotriene B4 (PMID 11529688)
- the compound inhibits the reaction [ALOX5 protein affects the abundance of lipoxin A4] (PMID 15326064)
- the compound inhibits the reaction [IL13 protein results in increased expression of ALOX5 mRNA] (PMID 12654629)
- the compound inhibits the reaction [lipopolysaccharide, Escherichia coli O111 B4 results in decreased activity of ALOX5 protein] (PMID 12388339)
- the compound inhibits the reaction [lipopolysaccharide, Escherichia coli O111 B4 results in decreased expression of ALOX5 protein] (PMID 11561080)
- the compound inhibits the reaction [Peroxynitrous Acid results in increased nitrosation of ALOX5 protein] (PMID 11561080)
- [the compound results in decreased activity of ALOX5 protein] inhibits the reaction [Calcimycin results in increased abundance of Leukotriene B4] (PMID 18475545)
- [the compound results in decreased activity of ALOX5 protein] inhibits the reaction [Indomethacin results in increased abundance of Leukotriene B4] (PMID 9223651)
- [the compound results in decreased activity of ALOX5 protein] which results in decreased abundance of Leukotriene B4 (PMID 10694244)
- the compound inhibits the reaction [CXCL8 protein results in increased abundance of Leukotriene B4] (PMID 8058773)
- the compound inhibits the reaction [IL13 protein results in increased abundance of Leukotriene B4] (PMID 12654629)
- the compound inhibits the reaction [IL13 protein results in increased expression of MUC5AC mRNA] (PMID 12654629)
- the compound inhibits the reaction [IL13 protein results in increased expression of MUC5AC protein] (PMID 12654629)
- the compound inhibits the reaction [Dextran Sulfate results in increased activity of MPO protein] (PMID 15339030)
- the compound inhibits the reaction [Trinitrobenzenesulfonic Acid results in increased activity of MPO protein] (PMID 11698051)

Effects on cell and tissue processes:
- the compound results in decreased leukotriene B4 biosynthetic process, in Neutrophils (PMID 23238474)
- the compound results in decreased leukotriene B4 biosynthetic process, in Basophils, Cell Line, Tumor (PMID 23238474)
- the compound affects leukotriene transport, in Microglia, Cell Line, Transformed (PMID 32464120)
- [the compound affects leukotriene transport] which results in decreased secretion of cysteinyl-leukotriene, in Microglia, Cell Line, Transformed (PMID 32464120)
- the compound inhibits the reaction [[ferrous chloride co-treated with Ascorbic Acid] results in increased lipid oxidation], in Brain, Subcellular Fractions (PMID 23238474)
- the compound inhibits the reaction [[[ferrous chloride co-treated with Ascorbic Acid] results in increased lipid oxidation] which results in increased abundance of Thiobarbituric Acid Reactive Substances], in Brain, Subcellular Fractions (PMID 23238474)
- the compound inhibits the reaction [[ferrous chloride co-treated with Ascorbic Acid] results in increased protein oxidation], in Brain, Subcellular Fractions (PMID 23238474)

Compound: zileuton (MeSH C063449)
